Organism: Salmonella agona (strain SL483)

Sub-pathway: D-glyceraldehyde 3-phosphate and glycerone phosphate from D-tagatose 6-phosphate
Step 2 of 2: D-tagatose-1,6-bisphosphate aldolase subunit GatZ, gene gatZ (SeAg_B3444), UniProt B5F6R0
  Function: Component of the tagatose-1,6-bisphosphate aldolase GatYZ that is required for full activity and stability of the Y subunit. Could have a chaperone-like function for the proper and stable folding of GatY. When expressed alone, GatZ does not show any aldolase activity. Is involved in the catabolism of galactitol.
  Evidence for the pathway: by sequence model

Pathway: D-tagatose 6-phosphate degradation (carbohydrate metabolism) in Salmonella agona (strain SL483).
